tRNA (cytosine(34)-C(5))-methyltransferase (gene NSUN2, UniProt Q08J23, HMDBP07251, locus 5p15.31); also called NOL1/NOP2/Sun domain family member 2, Substrate of AIM1/Aurora kinase B, hTrm4, tRNA (cytosine-5-)-methyltransferase, tRNA methyltransferase 4 homolog, Myc-induced SUN domain-containing protein, Misu

Organism: Homo sapiens
EC: 2.1.1.-, 2.1.1.203
Location: Nucleus; Cytoplasm; nucleolus
General function: Involved in tRNA (cytosine-5-)-methyltransferase activity
Specific function: RNA methyltransferase that methylates tRNAs, and possibly RNA polymerase III transcripts. Methylates cytosine to 5-methylcytosine (m5C) at position 34 of intron-containing tRNA(Leu)(CAA) precursors. Not able to modify tRNAs at positions 48 or 49. May act downstream of Myc to regulate epidermal cell growth and proliferation. Required for proper spindle assembly and chromosome segregation, independently of its methyltransferase activity.
Domains: Nol1_Nop2_Fmu (PF01189)

Reactions
S-Adenosylmethionine + cytosine(34) in tRNA precursor = S-Adenosylhomocysteine + 5-methylcytosine(34) in tRNA precursor (experimental data)

Associated metabolites
S-Adenosylmethionine; 5-Methylcytosine; S-Adenosylhomocysteine

Gene Ontology
Biological process: mitosis; cell division
Cellular component: cytoplasm; nucleolus; spindle
Molecular function: tRNA (cytosine-5-)-methyltransferase activity; tRNA binding

References
PMID 14702039, PMID 15489334, PMID 18669648, PMID 19690332, PMID 17081983, PMID 19413330, PMID 16964243, PMID 18220336, PMID 17287340, PMID 17215513, PMID 17071714